FAM53B (Homo sapiens): relations recorded in Comparative Toxicogenomics Database
Pathway Commons computed the links between genes from records about chemicals. Many just mean that two genes share a chemical or a treatment in the cited papers.

FAM53B has its state changed by AQP7 [PMID 11972053, 32406909]; AQP9 [PMID 11972053, 19341753, 32406909]; AS3MT [PMID 28537708, 32406909]; CTSL [PMID 23968587, 32406909]; GSTO1 [PMID 16930657, 32406909]; PNP [PMID 12928150, 19248796, 32406909]; SLCO1B1 [PMID 16479312, 32406909].
FAM53B is affected by Arsenic [PMID 25304211]; FR900359 [PMID 37730182]; S-(1,2-dichlorovinyl)-L-cysteine [PMID 35811015]; Selenium [PMID 19244175]; Vitamin E [PMID 19244175]; acrolein [PMID 32699268]; aflatoxin B1 [PMID 28458013, 30157460]; all-trans-retinoic acid [PMID 33167477]; alpha-pinene [PMID 32699268]; aristolochic acid A [PMID 33212167]; arsenite(3-) [PMID 32406909]; benzo[a]pyrene [PMID 20064835, 27901495]; benzo[e]pyrene [PMID 30157460]; bisphenol A [PMID 31601247]; caffeine [PMID 35688186]; cyclosporin A [PMID 19770486, 25562108]; doxorubicin [PMID 29803840]; fulvestrant [PMID 31601247]; lipopolysaccharide [PMID 35811015]; methapyrilene [PMID 30157460]; ozone [PMID 32699268]; paracetamol [PMID 29067470]; quercetin [PMID 35688186]; valproic acid [PMID 23179753, 28001369]; volatile organic compound [PMID 32699268].
FAM53B is in a complex with G3BP1.